MNXR159786: reaction in the MetaNetX namespace

Reaction: Nonadecanoyl-ACP (MNXM1093437) + 8 CO2 (MNXM13) + 16 NADP(+) (MNXM5) + 8 acyl carrier protein = Propanoyl-ACP (MNXM1094048) + 8 carboxyacetyl-[acyl-carrier protein] (MNXM731937) + 16 NADPH (MNXM738702)
Not balanced or not checked.
Compounds:
- Nonadecanoyl-ACP (MNXM1093437; biggM:nonaacp)
- CO2 (MNXM13; chebi:16526), CO2, charge 0, SMILES O=C=O
- NADP(+) (MNXM5; chebi:58349), C21H25N7O17P3, charge -3, SMILES NC(=O)C1=CC=C[N+]([C@@H]2O[C@H](COP(=O)([O-])OP(=O)([O-])OC[C@H]3O[C@@H](N4C=NC5=C4N=CN=C5N)[C@H](OP(=O)([O-])[O-])[C@@H]3O)[C@@H](O)[C@H]2O)=C1
- acyl carrier protein (named as in the source reaction)
- Propanoyl-ACP (MNXM1094048; biggM:propacp)
- carboxyacetyl-[acyl-carrier protein] (MNXM731937; chebi:17330), C3H3O3S*, charge 0, SMILES [*]SC(=O)CC(=O)O
- NADPH (MNXM738702; chebi:57783), C21H26N7O17P3, charge -4, SMILES NC(=O)C1=CN([C@@H]2O[C@H](COP(=O)([O-])OP(=O)([O-])OC[C@H]3O[C@@H](N4C=NC5=C4N=CN=C5N)[C@H](OP(=O)([O-])[O-])[C@@H]3O)[C@@H](O)[C@H]2O)C=CC1

The same reaction in each source database:
- BiGG NONAACP: 8 Acyl carrier protein + 8 CO2 CO2 + 16 Nicotinamide adenine dinucleotide phosphate + Nonadecanoyl-ACP = 8 Malonyl-[acyl-carrier protein] + 16 Nicotinamide adenine dinucleotide phosphate - reduced + Propanoyl-ACP
